EC 4.1.1.39: ribulose-bisphosphate carboxylase (BRENDA) (part 4 of 12)
Reaction: 2 3-phospho-D-glycerate + 2 H+ = D-ribulose 1,5-bisphosphate + CO2 + H2O

Hatayama, R.; Takahashi, R.; Ohshima, M.; Shibasaki, R.; Tokuyama, T. Ribulose-1,5-bisphosphate carboxylase/oxygenase from an ammonia-oxidizing bacterium, Nitrosomonas sp. K1: Purification and properties (2000), J. Biosci. Bioeng., 90, 426-430.
Organisms: Nitrosomonas sp.
Natural substrates and products: D-ribulose 1,5-bisphosphate + CO2 + H2O -> 3-phospho-D-glycerate (first step in net photosynthetic CO2 assimilation and photorespiratory carbon oxidation)
Substrates and products: D-ribulose 1,5-bisphosphate + CO2 + H2O -> 3-phospho-D-glycerate; D-ribulose 1,5-bisphosphate + CO2 + H2O <=> 2 3-phospho-D-glycerate + 2 H+
Metals and ions: Mg2+ (Km 1.063 mM)
Inhibitors (-): ammonium sulfate (high concentrations, 38-303 mM); Cu2+; Hg2+; N-ethylmaleimide; p-chloromercuribenzoate; Sodium dodecyl sulfate
KM: 0.112 mM for D-ribulose 1,5-bisphosphate; 0.415 mM for CO2 (CO2 in form of NaHCO3)
Subunits: hexadecamer (8 * 52200 + 8 * 13300, SDS-PAGE)
Molecular weight: 13300 Da (8 * 52200 + 8 * 13300, SDS-PAGE); 52200 Da (8 * 52200 + 8 * 13300, SDS-PAGE); 460000 Da (gel filtration)
pH optimum: 7
Temperature optimum: 45 °C
Thermal stability: 45 °C (stable up to)
Names used: ribulose-1,5-bisphosphate carboxylase; ribulose-1,5-bisphosphate carboxylase/oxygenase; Rubisco

Parry, M.A.; Andralojc, P.J.; Mitchell, R.A.; Madgwick, P.J.; Keys, A.J. Manipulation of Rubisco: the amount, activity, function and regulation (2003), J. Exp. Bot., 54, 1321-1333.
Organisms: Allochromatium vinosum, Arabidopsis thaliana, Avena sativa, Cereibacter sphaeroides, Chlamydomonas reinhardtii, Cylindrotheca sp., Cylindrotheca sp. N1, Flaveria bidentis, Galdieria partita, Galdieria sulphuraria, Olisthodiscus luteus, Petunia sp., Phaeodactylum tricornutum, Rhodobacter capsulatus, Rhodospirillum rubrum, Glycine max, Helianthus annuus, Hordeum vulgare, Nicotiana tabacum, Oryza sativa, Pisum sativum, Solanum lycopersicum, Spinacia oleracea, Triticum aestivum, Zea mays
Protein: soybean [Glycine max]; sunflower [Helianthus annuus]; barley [Hordeum vulgare]; tobacco [Nicotiana tabacum]; rice [Oryza sativa]; pea [Pisum sativum]; tomato [Solanum lycopersicum]; spinach [Spinacia oleracea]; wheat [Triticum aestivum]; corn,maize [Zea mays]
Natural substrates and products: D-ribulose 1,5-bisphosphate + CO2 + H2O -> 3-phospho-D-glycerate (key enzyme responsible for photosynthetic carbon assimilation and photorespiratory carbon oxidation) [Chlamydomonas reinhardtii, Triticum aestivum, Cereibacter sphaeroides, Hordeum vulgare, Spinacia oleracea, Pisum sativum, Zea mays, Nicotiana tabacum, Glycine max, Arabidopsis thaliana, Avena sativa, Rhodobacter capsulatus, Solanum lycopersicum, Galdieria sulphuraria, Rhodospirillum rubrum, Helianthus annuus, Oryza sativa, Allochromatium vinosum, Olisthodiscus luteus, Cylindrotheca sp., Phaeodactylum tricornutum, Flaveria bidentis, Galdieria partita, Petunia sp., Cylindrotheca sp. N1]
Substrates and products: D-ribulose 1,5-bisphosphate + CO2 + H2O -> 3-phospho-D-glycerate [Chlamydomonas reinhardtii, Triticum aestivum, Cereibacter sphaeroides, Hordeum vulgare, Spinacia oleracea, Pisum sativum, Zea mays, Nicotiana tabacum, Glycine max, Arabidopsis thaliana, Avena sativa, Rhodobacter capsulatus, Solanum lycopersicum, Galdieria sulphuraria, Rhodospirillum rubrum, Helianthus annuus, Oryza sativa, Allochromatium vinosum, Olisthodiscus luteus, Cylindrotheca sp., Phaeodactylum tricornutum, Flaveria bidentis, Galdieria partita, Petunia sp., Cylindrotheca sp. N1]; D-ribulose 1,5-bisphosphate + O2 -> 3-phospho-D-glycerate + 2-phosphoglycolate [Chlamydomonas reinhardtii, Triticum aestivum, Cereibacter sphaeroides, Hordeum vulgare, Spinacia oleracea, Pisum sativum, Zea mays, Nicotiana tabacum, Glycine max, Arabidopsis thaliana, Avena sativa, Rhodobacter capsulatus, Solanum lycopersicum, Galdieria sulphuraria, Rhodospirillum rubrum, Helianthus annuus, Oryza sativa, Allochromatium vinosum, Olisthodiscus luteus, Cylindrotheca sp., Phaeodactylum tricornutum, Flaveria bidentis, Galdieria partita, Petunia sp., Cylindrotheca sp. N1]
Localisation: chloroplast [Chlamydomonas reinhardtii, Triticum aestivum, Spinacia oleracea, Zea mays, Nicotiana tabacum, Avena sativa, Galdieria sulphuraria, Helianthus annuus, Oryza sativa, Olisthodiscus luteus, Cylindrotheca sp., Phaeodactylum tricornutum, Galdieria partita]
Variants: L335V (directed mutagenesis, 60% decrease in relative specificity factor) [Galdieria sulphuraria]; L335V (directed mutagenesis, 75% decrease in relative specificity factor) [Nicotiana tabacum]; L361I (directed mutagenesis, 21% decrease in relative specificity factor) [Chlamydomonas reinhardtii]; M349L (directed mutagenesis, 21% decrease in relative specificity factor) [Chlamydomonas reinhardtii]; T342I (directed mutagenesis, 36% decrease in relative specificity factor) [Chlamydomonas reinhardtii]; V331A (directed mutagenesis, 42% decrease in relative specificity factor) [Chlamydomonas reinhardtii]
Cloning: rbc gene introduced in Nicotiana tabacum [Galdieria sulphuraria, Helianthus annuus, Phaeodactylum tricornutum]; rbc gene introduced into Nicotiana tabacum [Rhodospirillum rubrum]; rbcS expressed in Escherichia coli, together with rbcL from cyanobacteria generates functional holoenzyme [Triticum aestivum, Nicotiana tabacum, Oryza sativa]; small subunit gene rbcS expressed in Escherichia coli, together with the gene encoding the large subunit, rbcL from cyanobacteria, generates a functional holoenzyme [Olisthodiscus luteus, Cylindrotheca sp.]
Names used: Rubisco [Chlamydomonas reinhardtii, Triticum aestivum, Cereibacter sphaeroides, Hordeum vulgare, Spinacia oleracea, Pisum sativum, Zea mays, Nicotiana tabacum, Glycine max, Arabidopsis thaliana, Avena sativa, Rhodobacter capsulatus, Solanum lycopersicum, Galdieria sulphuraria, Rhodospirillum rubrum, Helianthus annuus, Oryza sativa, Allochromatium vinosum, Olisthodiscus luteus, Cylindrotheca sp., Phaeodactylum tricornutum, Flaveria bidentis, Galdieria partita, Petunia sp.]

Maeda, N.; Kitano, K.; Fukui, T.; Ezaki, S.; Atomi, H.; Miki, K.; Imanaka, T. Ribulose bisphosphate carboxylase/oxygenase from the hyperthermophilic archaeon Pyrococcus kodakaraensis KOD1 is composed solely of large subunits and forms a pentagonal structure (1999), J. Mol. Biol., 293, 57-66.
Organisms: Thermococcus kodakarensis
Protein: KOD1
Natural substrates and products: D-ribulose 1,5-bisphosphate + CO2 + H2O -> 3-phospho-D-glycerate (key enzyme of the Calvin cycle, first step in net photosynthetic CO2 assimilation and photorespiratory carbon oxidation, most abundant protein on earth)
Substrates and products: D-ribulose 1,5-bisphosphate + CO2 + H2O -> 3-phospho-D-glycerate; D-ribulose 1,5-bisphosphate + O2 -> 3-phospho-D-glycerate + 2-phosphoglycolate
Subunits: decamer (composed solely of large subunits)
Crystal structure: sitting or hanging drop vapor diffusion, space group P3(1)21 or P3(2)21, cell parameters a : b : 233.7 A, c : 93.1 A
Cloning: plasmid harboring gene Pk-rbc1 transformed into Escherichia coli BL21(DE3)
Purification: recombinant enzyme
Names used: Pk-Rubisco; ribulose bisphosphate carboxylase/oxygenase; ribulose-1,5-bisphosphate carboxylase/oxygenase; Rubisco

Mizohata, E.; Matsumura, H.; Okano, Y.; Kumei, M.; Takuma, H.; Onodera, J.; Kato, K.; Shibata, N.; Inoue, T.; Yokota, A.; Kai, Y. Crystal structure of activated ribulose-1,5-bisphosphate carboxylase/oxygenase from green alga Chlamydomonas reinhardtii complexed with 2-carboxyarabinitol-1,5-bisphosphate (2002), J. Mol. Biol., 316, 679-691.
Organisms: Chlamydomonas reinhardtii
Protein: green alga
Natural substrates and products: D-ribulose 1,5-bisphosphate + CO2 + H2O -> 3-phospho-D-glycerate (catalyzes the initial steps of photosynthetic carbon reduction and photorespiratory carbon oxidation cycles by combining CO2 and O2 with ribulose-1,5-bisphosphate)
Substrates and products: D-ribulose 1,5-bisphosphate + CO2 + H2O -> 3-phospho-D-glycerate
Subunits: hexadecamer (eight large and eight small subunits)
Names used: ribulose-1,5-bisphosphate carboxylase/oxygenase; Rubisco

Smith, S.A.; Tabita, F.R. Positive and negative selection of mutant forms of prokaryotic (cyanobacterial) ribulose-1,5-bisphosphate carboxylase/oxygenase (2003), J. Mol. Biol., 331, 557-569.
Organisms: Synechococcus sp., Synechococcus sp. PCC6301
Protein: PCC6301 [Synechococcus sp., Synechococcus sp. PCC6301]
Natural substrates and products: D-ribulose 1,5-bisphosphate + CO2 + H2O -> 3-phospho-D-glycerate (Calvin-Benson-Bassham reductive pentose phosphate pathway, first step in net photosynthetic CO2 assimilation and photorespiratory carbon oxidation, most abundant protein on earth) [Synechococcus sp., Synechococcus sp. PCC6301]
Substrates and products: D-ribulose 1,5-bisphosphate + CO2 + H2O -> 3-phospho-D-glycerate [Synechococcus sp., Synechococcus sp. PCC6301]
kcat: 1.3 s-1 for D-ribulose-1,5-bisphosphate (pH 8.0, 23°C, mutant D103E) [Synechococcus sp.]; 1.8 s-1 for D-ribulose-1,5-bisphosphate (pH 8.0, 23°C, mutant D103N) [Synechococcus sp.]; 2.4 s-1 for D-ribulose-1,5-bisphosphate (pH 8.0, 23°C, mutant F342V and D103V) [Synechococcus sp.]; 3.5 s-1 for D-ribulose-1,5-bisphosphate (pH 8.0, 23°C, wild-type) [Synechococcus sp.]
Variants: D103E (site-directed mutagenesis, mutant enzyme is capable of supporting only slight growth of strain SBI-II- on photoautotrophic plates) [Synechococcus sp.]; D103N (site-directed mutagenesis, mutant enzyme is capable of supporting only slight growth of strain SBI-II- on photoautotrophic plates) [Synechococcus sp.]; D103V (site-directed mutagenesis, mutant enzyme is capable of supporting only slight growth of strain SBI-II- on photoautotrophic plates) [Synechococcus sp.]; F342V (site-directed mutagenesis, mutant enzyme is shown to support the growth of strain SBI-II- on plates under aerobic chemoautotrophic growth conditions while the wild-type enzyme does not) [Synechococcus sp.]
Subunits: hexadecamer (8 * 55000 + 8 * 12000-15000) [Synechococcus sp.]
Molecular weight: 55000 Da (8 * 55000 + 8 * 12000-15000) [Synechococcus sp.]
Cloning: rbcLS genes, Rhodobacter capsulatus as host [Synechococcus sp.]
Names used: ribulose-1,5-bisphosphate carboxylase/oxygenase [Synechococcus sp.]; Rubisco [Synechococcus sp.]

Tabita, F.R. Microbial ribulose 1,5-bisphosphate carboxylase/oxygenase: A different perspective (1999), Photosynth. Res., 60, 1-28.
Organisms: Acidithiobacillus ferrooxidans, Allochromatium vinosum, Amphidinium carterae, Anabaena sp., Archaeoglobus fulgidus, Bacillus subtilis, Bradyrhizobium japonicum, Chlorobaculum tepidum, Chlorobium limicola, Cyanidium caldarium, Cylindrotheca fusiformis, Galdieria partita, Haloferax sp., Halothiobacillus neapolitanus, Methanocaldococcus jannaschii, Nicotiana tabacum, Olisthodiscus luteus, Porphyridium purpureum, Pyrococcus horikoshii, Pyrococcus sp., Rhodobacter capsulatus, Rhodospirillum rubrum, Symbiodinium sp., Thermococcus kodakarensis, Thiobacillus denitrificans, Thiomonas intermedia, Trematocarpus dichotomus, Xanthobacter flavus, Cereibacter sphaeroides, Cupriavidus necator, Cylindrotheca sp., Cylindrotheca sp. N1, Hydrogenovibrio marinus, Hydrogenovibrio marinus L2, Synechococcus sp., Synechococcus sp. 6301
Protein: formerly called Rhodopseudomonas [Cereibacter sphaeroides]; Ralstonia eutropha [Cupriavidus necator]; N1 [Cylindrotheca sp., Cylindrotheca sp. N1]; L2 [Hydrogenovibrio marinus, Hydrogenovibrio marinus L2]; 6301 [Synechococcus sp., Synechococcus sp. 6301]
Natural substrates and products: D-ribulose 1,5-bisphosphate + CO2 + H2O -> 3-phospho-D-glycerate (Calvin-Benson-Bassham reductive pentose phosphate pathway, first step in net photosynthetic CO2 assimilation and photorespiratory carbon oxidation) [Chlorobium limicola, Acidithiobacillus ferrooxidans, Pyrococcus sp., Cyanidium caldarium, Bacillus subtilis, Cereibacter sphaeroides, Bradyrhizobium japonicum, Nicotiana tabacum, Rhodobacter capsulatus, Cupriavidus necator, Rhodospirillum rubrum, Halothiobacillus neapolitanus, Synechococcus sp., Xanthobacter flavus, Allochromatium vinosum, Olisthodiscus luteus, Cylindrotheca fusiformis, Hydrogenovibrio marinus, Cylindrotheca sp., Porphyridium purpureum, Thiobacillus denitrificans, Thiomonas intermedia, Methanocaldococcus jannaschii, Anabaena sp., Archaeoglobus fulgidus, Pyrococcus horikoshii, Chlorobaculum tepidum, Thermococcus kodakarensis, Haloferax sp., Galdieria partita, Trematocarpus dichotomus, Amphidinium carterae, Symbiodinium sp., Hydrogenovibrio marinus L2, Synechococcus sp. 6301, Cylindrotheca sp. N1]
Substrates and products: D-ribulose 1,5-bisphosphate + CO2 + H2O -> 3-phospho-D-glycerate [Chlorobium limicola, Acidithiobacillus ferrooxidans, Pyrococcus sp., Cyanidium caldarium, Bacillus subtilis, Cereibacter sphaeroides, Bradyrhizobium japonicum, Nicotiana tabacum, Rhodobacter capsulatus, Cupriavidus necator, Rhodospirillum rubrum, Halothiobacillus neapolitanus, Synechococcus sp., Xanthobacter flavus, Allochromatium vinosum, Olisthodiscus luteus, Cylindrotheca fusiformis, Hydrogenovibrio marinus, Cylindrotheca sp., Porphyridium purpureum, Thiobacillus denitrificans, Thiomonas intermedia, Methanocaldococcus jannaschii, Anabaena sp., Archaeoglobus fulgidus, Pyrococcus horikoshii, Chlorobaculum tepidum, Thermococcus kodakarensis, Haloferax sp., Galdieria partita, Trematocarpus dichotomus, Amphidinium carterae, Symbiodinium sp., Hydrogenovibrio marinus L2, Synechococcus sp. 6301, Cylindrotheca sp. N1]
Subunits: homodimer [Rhodospirillum rubrum]
Molecular weight: 110000 Da (light scattering) [Rhodospirillum rubrum]
Names used: Ribulose 1,5-bisphosphate carboxylase/oxygenase [Chlorobium limicola, Acidithiobacillus ferrooxidans, Pyrococcus sp., Cyanidium caldarium, Bacillus subtilis, Cereibacter sphaeroides, Bradyrhizobium japonicum, Nicotiana tabacum, Rhodobacter capsulatus, Cupriavidus necator, Rhodospirillum rubrum, Halothiobacillus neapolitanus, Synechococcus sp., Xanthobacter flavus, Allochromatium vinosum, Olisthodiscus luteus, Cylindrotheca fusiformis, Hydrogenovibrio marinus, Cylindrotheca sp., Porphyridium purpureum, Thiobacillus denitrificans, Thiomonas intermedia, Methanocaldococcus jannaschii, Anabaena sp., Archaeoglobus fulgidus, Pyrococcus horikoshii, Chlorobaculum tepidum, Thermococcus kodakarensis, Haloferax sp., Galdieria partita, Trematocarpus dichotomus, Amphidinium carterae, Symbiodinium sp.]; Rubisco [Chlorobium limicola, Acidithiobacillus ferrooxidans, Pyrococcus sp., Cyanidium caldarium, Bacillus subtilis, Cereibacter sphaeroides, Bradyrhizobium japonicum, Nicotiana tabacum, Rhodobacter capsulatus, Cupriavidus necator, Rhodospirillum rubrum, Halothiobacillus neapolitanus, Synechococcus sp., Xanthobacter flavus, Allochromatium vinosum, Olisthodiscus luteus, Cylindrotheca fusiformis, Hydrogenovibrio marinus, Cylindrotheca sp., Porphyridium purpureum, Thiobacillus denitrificans, Thiomonas intermedia, Methanocaldococcus jannaschii, Anabaena sp., Archaeoglobus fulgidus, Pyrococcus horikoshii, Chlorobaculum tepidum, Thermococcus kodakarensis, Haloferax sp., Galdieria partita, Trematocarpus dichotomus, Amphidinium carterae, Symbiodinium sp.]

Spreitzer, R.J. Questions about the complexity of chloroplast ribulose-1,5-bisphosphate carboxylase/oxygenase (1999), Photosynth. Res., 60, 29-42.
Organisms: Arabidopsis sp., Chlamydomonas reinhardtii, Marchantia sp., Petunia sp., Glycine max, Helianthus annuus, Hordeum vulgare, Nicotiana tabacum, Pisum sativum, Solanum lycopersicum, Solanum tuberosum, Spinacia oleracea, Triticum aestivum, Zea mays
Protein: soybean [Glycine max]; sunflower [Helianthus annuus]; barley [Hordeum vulgare]; tobacco [Nicotiana tabacum]; pea [Pisum sativum]; tomato [Solanum lycopersicum]; potato [Solanum tuberosum]; spinach [Spinacia oleracea]; wheat [Triticum aestivum]; maize [Zea mays]
Natural substrates and products: D-ribulose 1,5-bisphosphate + CO2 + H2O -> 3-phospho-D-glycerate (rate-limiting step of photosynthetic CO2 fixation and photorespiratory carbon oxidation) [Chlamydomonas reinhardtii, Triticum aestivum, Hordeum vulgare, Spinacia oleracea, Pisum sativum, Zea mays, Solanum tuberosum, Nicotiana tabacum, Glycine max, Arabidopsis sp., Solanum lycopersicum, Helianthus annuus, Marchantia sp., Petunia sp.]
Substrates and products: D-ribulose 1,5-bisphosphate + CO2 + H2O -> 3-phospho-D-glycerate [Chlamydomonas reinhardtii, Triticum aestivum, Hordeum vulgare, Spinacia oleracea, Pisum sativum, Zea mays, Solanum tuberosum, Nicotiana tabacum, Glycine max, Arabidopsis sp., Solanum lycopersicum, Helianthus annuus, Marchantia sp., Petunia sp.]; D-ribulose 1,5-bisphosphate + O2 -> 3-phospho-D-glycerate + 2-phosphoglycolate [Chlamydomonas reinhardtii, Triticum aestivum, Hordeum vulgare, Spinacia oleracea, Pisum sativum, Zea mays, Solanum tuberosum, Nicotiana tabacum, Glycine max, Arabidopsis sp., Solanum lycopersicum, Helianthus annuus, Marchantia sp., Petunia sp.]
Localisation: chloroplast [Chlamydomonas reinhardtii, Triticum aestivum, Hordeum vulgare, Spinacia oleracea, Pisum sativum, Zea mays, Solanum tuberosum, Nicotiana tabacum, Glycine max, Arabidopsis sp., Solanum lycopersicum, Helianthus annuus, Marchantia sp., Petunia sp.]
Subunits: hexadecamer (8 * 55000 + 8 * 15000) [Chlamydomonas reinhardtii, Triticum aestivum, Hordeum vulgare, Spinacia oleracea, Pisum sativum, Zea mays, Solanum tuberosum, Nicotiana tabacum, Glycine max, Arabidopsis sp., Solanum lycopersicum, Helianthus annuus, Petunia sp.]
Molecular weight: 15000 Da (8 * 55000 + 8 * 15000) [Chlamydomonas reinhardtii, Triticum aestivum, Hordeum vulgare, Spinacia oleracea, Pisum sativum, Zea mays, Solanum tuberosum, Nicotiana tabacum, Glycine max, Arabidopsis sp., Solanum lycopersicum, Helianthus annuus, Petunia sp.]; 55000 Da (8 * 55000 + 8 * 15000) [Chlamydomonas reinhardtii, Triticum aestivum, Hordeum vulgare, Spinacia oleracea, Pisum sativum, Zea mays, Solanum tuberosum, Nicotiana tabacum, Glycine max, Arabidopsis sp., Solanum lycopersicum, Helianthus annuus, Petunia sp.]
Cloning: cDNA and tobacco gene cloned and sequenced [Nicotiana tabacum]; cDNA cloned and sequenced [Pisum sativum]
Purification: partial purification of large subunit epsilon N-methyltransferase [Pisum sativum]
Names used: ribulose-1,5-bisphosphate carboxylase/oxygenase [Chlamydomonas reinhardtii, Triticum aestivum, Hordeum vulgare, Spinacia oleracea, Pisum sativum, Zea mays, Solanum tuberosum, Nicotiana tabacum, Glycine max, Arabidopsis sp., Solanum lycopersicum, Helianthus annuus, Marchantia sp., Petunia sp.]; Rubisco [Chlamydomonas reinhardtii, Triticum aestivum, Hordeum vulgare, Spinacia oleracea, Pisum sativum, Zea mays, Solanum tuberosum, Nicotiana tabacum, Glycine max, Arabidopsis sp., Solanum lycopersicum, Helianthus annuus, Marchantia sp., Petunia sp.]

Schlitter, J.; Wildner, G.F. The kinetics of conformation change as determinant of Rubisco's specificity (2000), Photosynth. Res., 65, 7-13.
Organisms: Galdieria partita, Rhodospirillum rubrum, Synechococcus sp., Spinacia oleracea
Protein: spinach [Spinacia oleracea]
Natural substrates and products: D-ribulose 1,5-bisphosphate + CO2 + H2O -> 3-phospho-D-glycerate (first step in net photosynthetic CO2 assimilation and photorespiratory carbon oxidation) [Spinacia oleracea, Rhodospirillum rubrum, Synechococcus sp., Galdieria partita]
Substrates and products: D-ribulose 1,5-bisphosphate + CO2 + H2O -> 3-phospho-D-glycerate [Spinacia oleracea, Rhodospirillum rubrum, Synechococcus sp., Galdieria partita]
Crystal structure: complexed with 2-carboxyarabinitol bisphosphate [Spinacia oleracea]
Names used: Ribulose 1,5-bisphosphate carboxylase/oxygenase [Spinacia oleracea, Rhodospirillum rubrum, Synechococcus sp., Galdieria partita]; Rubisco [Spinacia oleracea, Rhodospirillum rubrum, Synechococcus sp., Galdieria partita]

Lopez, Y.; Riano, N.; Mosquera, P.; Cadavid, A.; Arcila, J. Activities of phosphoenolpyruvate carboxylase and ribulose-1,5-bisphosphate carboxylase/oxygenase in leaves and fruit pericarp tissue of different coffee (Coffea sp.) genotypes (2000), Photosynthetica, 38, 215-220.
Organisms: Coffea arabica, Coffea canephora, Coffea congensis, Coffea eugenioides, Coffea stenophylla
Protein: coffee, cv Caturra, Colombia, Caturra erecta, San Pacho, Tipica, cv. Borbon [Coffea arabica]; coffee, cv Arabusta, Coffea arabica cv Caturra x Coffea canephora and Hibrido de Timor [Coffea canephora]; coffee [Coffea congensis, Coffea eugenioides, Coffea stenophylla]
Natural substrates and products: D-ribulose 1,5-bisphosphate + CO2 + H2O -> 3-phospho-D-glycerate (first step in net photosynthetic CO2 assimilation and photorespiratory carbon oxidation) [Coffea arabica, Coffea eugenioides, Coffea congensis, Coffea canephora, Coffea stenophylla]
Substrates and products: D-ribulose 1,5-bisphosphate + CO2 + H2O -> 3-phospho-D-glycerate [Coffea arabica, Coffea eugenioides, Coffea congensis, Coffea canephora, Coffea stenophylla]
KM: 0.00534 mM for CO2 (pH 7.8, 35°C) [Coffea arabica]; 0.00909 mM for D-ribulose-1,5-bisphosphate (pH 7.8, 35°C) [Coffea arabica]
Purification: partial, cv Caturra [Coffea arabica]
Names used: ribulose-1,5-bisphosphate carboxylase/oxygenase [Coffea arabica, Coffea eugenioides, Coffea congensis, Coffea canephora, Coffea stenophylla]; RuBPCO [Coffea arabica, Coffea eugenioides, Coffea congensis, Coffea canephora, Coffea stenophylla]

Matt, P.; Krapp, A.; Haake, V.; Mock, H.P.; Stitt, M. Decreased Rubisco activity leads to dramatic changes of nitrate metabolism, amino acid metabolism and the levels of phenylpropanoids and nicotine in tobacco antisense RBCS transformants (2002), Plant J., 30, 663-677.
Organisms: Nicotiana tabacum
Protein: tobacco, L. cv. Petit Havana SR1
Natural substrates and products: D-ribulose 1,5-bisphosphate + CO2 + H2O -> 3-phospho-D-glycerate (first step in net photosynthetic CO2 assimilation and photorespiratory carbon oxidation)
Substrates and products: D-ribulose 1,5-bisphosphate + CO2 + H2O -> 3-phospho-D-glycerate; low rubisco activity leads to a dramatic inhibition of nitrogen metabolism
Names used: Rubisco

Whitney, S.M.; Von Caemmerer, S.; Hudson, G.S.; Andrews, T.J. Directed mutation of the rubisco large subunit of tobacco influences photorespiration and growth (1999), Plant Physiol., 121, 579-588.
Organisms: Nicotiana tabacum
Protein: tobacco, L. cv Petit Havana
Natural substrates and products: D-ribulose 1,5-bisphosphate + CO2 + H2O -> 3-phospho-D-glycerate (first step in net photosynthetic CO2 assimilation and photorespiratory carbon oxidation)
Substrates and products: D-ribulose 1,5-bisphosphate + CO2 + H2O -> 3-phospho-D-glycerate
Inhibitors (-): O2 (competitive inhibition)
Ki: 0.0489 mM for O2 (pH 7.8, 25°C, mutant Val-335, in vitro); 0.055 mM for O2 (pH 7.8, 25°C, mutant Val-335, in vivo); 0.226 mM for O2 (pH 7.8, 25°C, wild-type, in vivo); 0.295 mM for O2 (pH 7.8, 25°C, wild-type, in vitro)
KM: 0.0021 mM for D-ribulose-1,5-bisphosphate (pH 7.8, 25°C, mutant Val-335, in vitro); 0.0051 mM for CO2 (pH 7.8, 25°C, mutant Val-335, in vivo); 0.0086 mM for CO2 (pH 7.8, 25°C, wild-type and mutant Val-335, in vivo); 0.0107 mM for CO2 (pH 7.8, 25°C, wild-type, in vitro); 0.0188 mM for D-ribulose-1,5-bisphosphate (pH 7.8, 25°C, wild-type, in vitro)
Localisation: chloroplast
Cloning: gene rbcL for the large subunit specifically mutated by transforming the chloroplast genome
Purification: mutant enzyme
Names used: Rubisco

Whitney, S.M.; Andrews, T.J. Photosynthesis and growth of tobacco with a substituted bacterial Rubisco mirror the properties of the introduced enzyme (2003), Plant Physiol., 133, 287-294.
Organisms: Nicotiana tabacum
Protein: tobacco
Natural substrates and products: D-ribulose 1,5-bisphosphate + CO2 + H2O -> 3-phospho-D-glycerate (first step in net photosynthetic CO2 assimilation and photorespiratory carbon oxidation)
Substrates and products: D-ribulose 1,5-bisphosphate + CO2 + H2O -> 3-phospho-D-glycerate
Localisation: chloroplast; plastid
Subunits: hexadecamer
Cloning: replacement of the enzyme with the dimeric Rhodospirillum rubrum enzyme by biolistic plastid transformation
Names used: ribulose-1,5-bisphosphate carboxylase; Rubisco

Dolashka-Angelova, P.; Ali, S.A.; Demirevska-Kepova, K.; Stoeva, S.; Voelter, W. Purification, characterization and thermostability of ribulose 1,5-bisphosphate carboxylase-oxygenase from barley leaves (2000), Z. Naturforsch. C, 55, 611-619.
Organisms: Hordeum vulgare
Protein: barley, plants variety "Hemus"
Natural substrates and products: D-ribulose 1,5-bisphosphate + CO2 + H2O -> 3-phospho-D-glycerate (first step in net photosynthetic CO2 assimilation and photorespiratory carbon oxidation)
Substrates and products: D-ribulose 1,5-bisphosphate + CO2 + H2O -> 3-phospho-D-glycerate
Subunits: polymer (x * 55000 + x * 14000, SDS-PAGE)
Molecular weight: 14000 Da (x * 55000 + x * 14000, SDS-PAGE); 55000 Da (x * 55000 + x * 14000, SDS-PAGE)
Thermal stability: 57-60 °C (heatstable, retains full enzymatic activity and structural features)
Names used: barley rubisco; Ribulose 1,5-bisphosphate carboxylase-oxygenase; Rubisco

Selesi, D.; Schmid, M.; Hartmann, A. Diversity of green-like and red-like ribulose-1,5-bisphosphate carboxylase/oxygenase large-subunit genes (cbbL) in differently managed agricultural soils (2005), Appl. Environ. Microbiol., 71, 175-184.
Organisms: Azospirillum brasilense, Azospirillum doebereinerae, Azospirillum lipoferum, Brucella anthropi, Brucella tritici, Cupriavidus necator, Herbaspirillum seropedicae, Ralstonia pickettii, Nitrobacter vulgaris, Nitrobacter winogradskyi, Rhizobium leguminosarum, Sinorhizobium fredii, Sinorhizobium meliloti, Sinorhizobium terangae, Sinorhizobium xinjiangense, Xanthobacter agilis, Xanthobacter autotrophicus, Xanthobacter campestris
Protein: red-like ribulose-1,5-bisphosphate carboxylase/oxygenase large-subunit gene [Azospirillum brasilense, Azospirillum doebereinerae, Azospirillum lipoferum, Brucella anthropi, Brucella tritici, Cupriavidus necator, Herbaspirillum seropedicae, Ralstonia pickettii]; green-like ribulose-1,5-bisphosphate carboxylase/oxygenase large-subunit gene [Nitrobacter vulgaris, Nitrobacter winogradskyi]; bv. trifolii, red-like ribulose-1,5-bisphosphate carboxylase/oxygenase large-subunit gene [Rhizobium leguminosarum, Sinorhizobium fredii, Sinorhizobium meliloti, Sinorhizobium terangae, Sinorhizobium xinjiangense, Xanthobacter agilis, Xanthobacter autotrophicus, Xanthobacter campestris]
Natural substrates and products: D-ribulose 1,5-bisphosphate + CO2 + H2O -> 3-phospho-D-glycerate (diversity of green-like and red-like ribulose-1,5-bisphosphate carboxylase/oxygenase large-subunit genes (cbbL) in differently managed agricultural soils) [Sinorhizobium meliloti, Cupriavidus necator, Azospirillum brasilense, Sinorhizobium fredii, Rhizobium leguminosarum, Nitrobacter winogradskyi, Ralstonia pickettii, Xanthobacter agilis, Brucella anthropi, Herbaspirillum seropedicae, Xanthobacter autotrophicus, Azospirillum lipoferum, Sinorhizobium terangae, Sinorhizobium xinjiangense, Xanthobacter campestris, Nitrobacter vulgaris, Azospirillum doebereinerae, Brucella tritici]
Names used: Rubisco [Sinorhizobium meliloti, Cupriavidus necator, Azospirillum brasilense, Sinorhizobium fredii, Rhizobium leguminosarum, Ralstonia pickettii, Xanthobacter agilis, Brucella anthropi, Herbaspirillum seropedicae, Xanthobacter autotrophicus, Azospirillum lipoferum, Sinorhizobium terangae, Sinorhizobium xinjiangense, Xanthobacter campestris, Nitrobacter vulgaris, Azospirillum doebereinerae, Brucella tritici]

Karkehabadi, S.; Taylor, T.C.; Spreitzer, R.J.; Andersson, I. Altered intersubunit interactions in crystal structures of catalytically compromised ribulose-1,5-bisphosphate carboxylase/oxygenase (2005), Biochemistry, 44, 113-120.
Organisms: Chlamydomonas reinhardtii
Variants: L290F (mutation causes 13% decrease in CO2/O2 specificity and reduced thermal stability); L290F/A222T (A222T mutation suppresses the deleterious effects of the L290F mutation to produce a revertant enzyme with improved thermal stability and kinetic properties virtually indistinguishable from that of the wild-type enzyme)
Crystal structure: determination of crystal structures of L290F and L290F/A222T mutant enzymes to 2.3 A and 2.05 A resolution, hanging-drop vapor diffusion method at 20°C, crystals belong to space group P2(1). Cell dimensions of L290F: a = 121.0 A, b = 177.7 A, c = 122.7 A, beta = 117.7°. Cell dimensions of L290F/A222T: a = 126.0 A, b = 178.2 A, c = 120.5 A, beta = 120.5 A

Karkehabadi, S.; Peddi, S.R.; Anwaruzzaman, M.; Taylor, T.C.; Cederlund, A.; Genkov, T.; Andersson, I.; Spreitzer, R.J. Chimeric small subunits influence catalysis without causing global conformational changes in the crystal structure of ribulose-1,5-bisphosphate carboxylase/oxygenase (2005), Biochemistry, 44, 9851-9861.
Organisms: Chlamydomonas reinhardtii
Variants: chimeric small subunits are constructed by replacing the loop of the green alga Chlamydomonas reinhardtii with the sequences of Synechococcus or spinach. When these engineered genes are transformed into a Chlamydomonas mutant that lacks small-subunit genes, photosynthesis-competent colonies are recovered, indicating that loop size is not essential for holoenzyme assembly

Li, S.; Lu, W.; Li, G.F.; Gong, Y.D.; Zhao, N.M.; Zhang, R.X.; Zhou, H.M. Interaction of hydrogen peroxide with ribulose-1,5-bisphosphate carboxylase/oxygenase from rice (2004), Biochemistry (Moscow), 69, 1136-1142.
Organisms: Oryza sativa
Stability: at low H2O2 concentrations (0.2-10 mM), the properties of the enzyme (e.g., structure and susceptibility to heat denaturation) change slightly. At higher H2O2 concentrations (10-200 mM), rubisco undergoes an unfolding process, including the loss of secondary and tertiary structure, forming extended hydrophobic interface, and leading to cross links between large subunits. High concentrations of H2O2 can also result in an increase in susceptibility of rubisco to heat denaturation. Further pretreatments with or without reductive reagents to rubisco show that the disulfide bonds in rubisco help to protect the enzyme from damage by H2O2 as well as other reactive oxygen species
Names used: Rubisco

Roh, K.S.; Choi, B.Y. Sucrose regulates growth and activation of rubisco in tobacco leaves in vitro (2004), Biotechnol. Bioprocess Eng., 9, 229-235.
Organisms: Nicotiana tabacum
Natural substrates and products: D-ribulose 1,5-bisphosphate + CO2 + H2O -> 3-phospho-D-glycerate (stimulatory and inhibitory effects of rubisco by sucrose seemed to be caused by rubisco activase)
Source tissue: leaf

Farias de Aragao, M.E.; Guedes, M.M.; Otoch, M.d.L.O.; Guedes, M.I.F.; Fernandes de Melo, D.; Lima, M.d.G.S. Differential responses of ribulose-1,5-bisphosphate carboxylase/oxygenase activities of two Vigna unguiculata cultivars to salt stress (2005), Braz. J. Plant Physiol., 17, 207-212.
Organisms: Vigna unguiculata
Protein: cultivar Vita 3 and Vita 5
Natural substrates and products: D-ribulose 1,5-bisphosphate + CO2 + H2O -> 3-phospho-D-glycerate (when submitted to salt stress enzyme content from cultivar Vita 3 decreases while that of Vita 5 increases)
Source tissue: leaf (when submitted to salt stress enzyme content from cultivar Vita 3 decreases while that of Vita 5 increases)
Subunits: x * 55000, SDS-PAGE
Molecular weight: 55000 Da (x * 55000, SDS-PAGE)
Names used: Rubisco

Perez, P.; Morcuende, R.; Martin del Molino, I.; Martinez-Carrasco, R. Diurnal changes of Rubisco in response to elevated CO2, temperature and nitrogen in wheat grown under temperature gradient tunnels (2005), Environ. Exp. Bot., 53, 13-27.
Organisms: Triticum aestivum
Natural substrates and products: D-ribulose 1,5-bisphosphate + CO2 + H2O -> 3-phospho-D-glycerate (diurnal changes of Rubisco in response to elevated CO2, temperature and nitrogen in wheat grown under temperature gradient tunnels)